Relations of Homo sapiens GPT in PathBank, through Pathway Commons
Pathway Commons derived these pairs by rule from the database's reactions. Any PMIDs belong to those reactions, and may not test the pair.

GPT catalyses a step that follows the step catalysed by AADAT [PMID 1931970, 12126930, 18620547]; ALDH2 [PMID 9866202, 10521434, 16489927]; ASNS [PMID 1931970, 2564390, 2886907, 9119391, 11863375]; BCAT1 [PMID 1931970, 6933702, 9119391, 9165094, 9866202, 11863375 and 2 more]; CTH [PMID 1931970, 19261609, 23600844]; EPRS1; FTCD [PMID 1931970, 7901203, 9119391, 10773664, 11863375, 12815595]; GGT1 [PMID 9080, 19463, 1931970, 2573352, 8813074, 9119391 and 5 more]; GGT6 [PMID 9080, 19463, 1931970, 2573352, 8813074, 9119391 and 5 more]; GOT1 [PMID 1931970, 2225456, 2241899, 3346220, 6930651, 7113743 and 9 more]; IDH1 [PMID 319948, 894284, 1931970, 3003502, 4436326, 5114531 and 5 more]; IDH3A; IDH3B; IDH3G; KYNU [PMID 1931970, 9180257, 11863375]; LDHA [PMID 2440048, 11377399, 11863375, 15240094]; ME1 [PMID 1931970, 1935931, 1993674, 7757881, 9119391, 11863375 and 4 more]; MPST [PMID 1931970, 4828222, 11863375, 16107337]; NPL [PMID 1931970, 9119391, 11863375, 16147865, 22692205]; OAT; OPLAH [PMID 1931970, 9119391, 9516961, 9751079, 11863375, 21651516]; PFAS [PMID 1931970, 8110788, 9119391, 11863375, 18388293]; PKLR [PMID 1296212, 1896471, 1931970, 1968061, 2040271, 3003500 and 16 more]; PSAT1 [PMID 1931970, 9866202, 11863375, 12633500, 16489927]; SCLY [PMID 1931970].
GPT catalyses a step that follows the step catalysed by SDS [PMID 1931970, 18342636]; SLC25A11 [PMID 9866202, 11863375, 14598172, 16489927]; SLC38A4 [PMID 1348489, 7534987, 8954799, 10747860, 10891391, 10930503 and 8 more]; TAT [PMID 1931970, 6128088, 7999802, 9119391, 11863375, 16602095 and 2 more].
GPT catalyses a step that precedes the step catalysed by AADAT [PMID 1931970, 12126930, 18620547]; ASNS; BBOX1 [PMID 1931970, 6497835, 9119391, 9753662, 9866202, 11863375 and 2 more]; BCAT1 [PMID 1931970, 6933702, 9119391, 9165094, 9866202, 11863375 and 2 more]; DHTKD1; DLAT; DLD; DLST; EGLN1 [PMID 1931970, 9119391, 11292861, 11292862, 11598268, 11863375 and 16 more]; EGLN2; EGLN3 [PMID 1931970, 9119391, 11292861, 11292862, 11598268, 11863375 and 16 more]; EPRS1 [PMID 1931970]; FPGS [PMID 1931970, 8662720, 10777604, 11863375]; FTCD; GOT1 [PMID 1931970, 2225456, 2241899, 3346220, 6930651, 7113743 and 9 more]; LDHA [PMID 1931970, 2440048, 11276087, 11377399, 11863375, 15240094]; ME1; OAT; P4HA3; PDHA1; PDHB; PKLR [PMID 1296212, 1968061, 3003500, 3511062, 4762917, 4797019 and 6 more]; PSAT1 [PMID 1931970, 11863375, 12633500]; SDS; TAT [PMID 1931970, 6128088, 7999802, 9119391, 11863375, 16602095 and 2 more].